Curated chemical-gene interactions, Comparative Toxicogenomics Database
Organism: Homo sapiens

The compound results in increased expression of mRNA:
- CXCL8 (PMID 23724284)

The compound binds to protein:
- CYP2E1 (PMID 24924949)

Interactions in context:
- ALB protein binds to and affects the transport of the compound (PMID 8831264)
- ALB protein binds to and affects the transport of the compound analog (PMID 8831264)
- [ALDH1A1 protein results in increased oxidation of 4-nitrophenyl acetate] results in increased chemical synthesis of [the compound co-treated with Acetic Acid] (PMID 25450233)
- CES1 protein affects the metabolism of the compound (PMID 12837533)
- CES1 protein results in increased chemical synthesis of the compound (PMID 20097249)
- [CES1 protein results in increased hydrolysis of 4-nitrophenyl acetate] which results in increased chemical synthesis of the compound (PMID 20097249)
- CYP2A6 protein results in increased hydroxylation of the compound (PMID 15135088)
- CYP2C19 protein results in increased hydroxylation of the compound (PMID 15135088)
- the compound inhibits the reaction [CYP2E1 protein results in increased metabolism of Theobromine] (PMID 10215755)
- the compound inhibits the reaction [CYP2E1 protein results in increased oxidation of norflurane] (PMID 1356728)
- Bucladesine promotes the reaction [CYP2E1 protein results in increased oxidation of the compound] (PMID 8531136)
- Carbon Tetrachloride inhibits the reaction [CYP2E1 protein results in increased oxidation of the compound] (PMID 8531136, 9143349)
- Cycloheximide inhibits the reaction [CYP2E1 protein results in increased oxidation of the compound] (PMID 8531136, 9143349)
- Cycloheximide inhibits the reaction [Tetradecanoylphorbol Acetate promotes the reaction [CYP2E1 protein results in increased oxidation of the compound]] (PMID 9143349)
- CYP2E1 protein results in increased hydroxylation of the compound (PMID 14669323, 15135088, 8558417)
- CYP2E1 protein results in increased metabolism of the compound (PMID 12464242, 15576447, 32198085)
- [CYP2E1 protein results in increased metabolism of the compound] which results in increased chemical synthesis of 4-nitrocatechol (PMID 32198085)
- CYP2E1 protein results in increased oxidation of the compound (PMID 10207612, 11212141, 8531136)
- Dimethylnitrosamine inhibits the reaction [Carbon Tetrachloride inhibits the reaction [CYP2E1 protein results in increased oxidation of the compound]] (PMID 8531136)
- Ethanol inhibits the reaction [Carbon Tetrachloride inhibits the reaction [CYP2E1 protein results in increased oxidation of the compound]] (PMID 8531136)
- Ethanol promotes the reaction [CYP2E1 protein results in increased oxidation of the compound] (PMID 8074729, 8531136)
- ferric-adenosine triphosphate complex inhibits the reaction [CYP2E1 protein results in increased oxidation of the compound] (PMID 8531136)
- Fomepizole inhibits the reaction [Carbon Tetrachloride inhibits the reaction [CYP2E1 protein results in increased oxidation of the compound]] (PMID 8531136)
- IL6 protein promotes the reaction [CYP2E1 protein results in increased oxidation of the compound] (PMID 8531136)
- notopterol inhibits the reaction [CYP2E1 protein results in increased metabolism of the compound] (PMID 32198085)
- notopterol inhibits the reaction [[CYP2E1 protein results in increased metabolism of the compound] which results in increased chemical synthesis of 4-nitrocatechol] (PMID 32198085)
- Tetradecanoylphorbol Acetate inhibits the reaction [Cycloheximide inhibits the reaction [CYP2E1 protein results in increased oxidation of the compound]] (PMID 8531136)
- Tetradecanoylphorbol Acetate promotes the reaction [CYP2E1 protein results in increased oxidation of the compound] (PMID 8531136, 9143349)
- Tretinoin promotes the reaction [CYP2E1 protein results in increased oxidation of the compound] (PMID 8531136)
- GSTA2 protein polymorphism results in increased metabolism of the compound (PMID 15077012)
- HRAS protein affects the glucuronidation of the compound (PMID 11695553)
- PON1 protein results in increased chemical synthesis of the compound (PMID 16175651)
- 2,6-dichloro-4-nitrophenol inhibits the reaction [SULT1A1 protein results in increased sulfation of the compound] (PMID 11425650, 15531517)
- 3,3'-diiodothyronine inhibits the reaction [SULT1A1 protein results in increased sulfation of the compound] (PMID 15531517)
- the compound inhibits the reaction [SULT1A1 protein results in decreased sulfation of bisphenol A] (PMID 12206822)
- acetonitrile inhibits the reaction [SULT1A1 protein results in increased sulfation of the compound] (PMID 14570759)
- Chlorophenols analog inhibits the reaction [SULT1A1 protein results in increased sulfation of the compound] (PMID 16413005)
- daidzein inhibits the reaction [SULT1A1 protein results in increased sulfation of the compound] (PMID 15531517)
- Dimethylformamide inhibits the reaction [SULT1A1 protein results in increased sulfation of the compound] (PMID 14570759)
- Dimethyl Sulfoxide inhibits the reaction [SULT1A1 protein results in increased sulfation of the compound] (PMID 14570759)
- Ethanol inhibits the reaction [SULT1A1 protein results in increased sulfation of the compound] (PMID 14570759)
- Genistein inhibits the reaction [SULT1A1 protein results in increased sulfation of the compound] (PMID 15531517)
- Methanol inhibits the reaction [SULT1A1 protein results in increased sulfation of the compound] (PMID 14570759)
- Pentachlorophenol inhibits the reaction [SULT1A1 protein binds to the compound] (PMID 39855580)
- Polychlorinated Biphenyls analog inhibits the reaction [SULT1A1 protein results in increased sulfation of the compound] (PMID 16413005)
- Sodium Chloride inhibits the reaction [SULT1A1 protein results in increased sulfation of the compound] (PMID 11425650, 15531517)
- SULT1A1 gene polymorphism affects the sulfation of the compound (PMID 15516026, 16517757)
- SULT1A1 protein binds to the compound (PMID 39855580)
- SULT1A1 protein results in increased metabolism of the compound (PMID 10623578)
- SULT1A1 protein results in increased sulfation of the compound (PMID 11181495, 14570759, 15516026)
- Thyroxine inhibits the reaction [SULT1A1 protein results in increased sulfation of the compound] (PMID 15531517)
- Triiodothyronine inhibits the reaction [SULT1A1 protein results in increased sulfation of the compound] (PMID 15531517)
- Triiodothyronine, Reverse inhibits the reaction [SULT1A1 protein results in increased sulfation of the compound] (PMID 15531517)
- SULT1A3 protein results in increased metabolism of the compound (PMID 10623578)
- SULT1A3 protein results in increased sulfation of the compound (PMID 9566748)
- Pentachlorophenol inhibits the reaction [SULT1B1 protein binds to the compound] (PMID 39855580)
- SULT1B1 protein binds to the compound (PMID 39855580)
- SULT1B1 protein results in increased metabolism of the compound (PMID 10623578)
- SULT1E1 protein results in increased sulfation of the compound (PMID 8185618)
- SULT2A1 protein results in increased metabolism of the compound (PMID 10623578)
- SULT4A1 protein results in increased metabolism of the compound (PMID 12039030)
- TP53 protein affects the glucuronidation of the compound (PMID 11695553)
- UGT1A1 protein results in increased glucuronidation of the compound (PMID 15802387)
- UGT1A10 protein results in increased glucuronidation of the compound (PMID 15802387)
- UGT1A3 protein results in increased glucuronidation of the compound (PMID 15802387)
- UGT1A6 gene polymorphism affects the glucuronidation of the compound (PMID 15761113)
- UGT1A6 gene SNP affects the glucuronidation of the compound (PMID 15284531)
- UGT1A6 protein results in increased glucuronidation of the compound (PMID 15284531, 15761113, 15802387)
- UGT1A7 protein results in increased glucuronidation of the compound (PMID 15802387)
- UGT1A8 protein results in increased glucuronidation of the compound (PMID 15802387)
- UGT1A9 protein results in increased glucuronidation of the compound (PMID 15044611, 15802387)
- UGT2B11 protein results in increased glucuronidation of the compound (PMID 8333863)
- UGT2B15 protein results in increased metabolism of the compound (PMID 7835232)

Effects on cell and tissue processes:
- the compound results in decreased embryo development, in Fetus (PMID 39510238)
- the compound results in increased negative regulation of developmental growth, in Fetus (PMID 39510238)

Compound: 4-nitrophenol (MeSH C024836)
